Congenital anemia
Organism: Homo sapiens
Source: DisGeNet, disease

Members (203):
ABCB7, ABL1, ACSL6, ADAMTS13, AK1, ALAS2, ALDOA, AMN, ANK1, ANKRD26, ANKRD34A, ANKRD35, ARHGAP26, ASXL1, ATRX, BAAT, BCOR, BCORL1, BRAF, BRCA1, BRCA2, BRIP1, CALR, CBL, CBLB, CBLC, CD36, CD59, CDAN1, CDIN1, CDKN2A, CEBPA, COX4I2, CSF3R, CTC1, CUBN, CUX1, CXCR4, CYCS, DHFR, DKC1, DNAJC21, DNMT3A, ELANE, ENO1, EPB41, EPB42, EPHX1, ERCC4, ERCC6L2
EZH2, FANCA, FANCB, FANCC, FANCD2, FANCE, FANCF, FANCG, FANCI, FANCL, FANCM, FBXW7, FCGR3B, FLT3, G6PC3, G6PD, GATA1, GCLC, GFI1, GLRX5, GNAS, GNRHR2, GPI, GPX1, GSR, GSS, HAX1, HBA2, HBB, HBD, HBG1, HBG2, HEPH, HK1, HOXA11, HRAS, IDH1, IDH2, IFNG, IKZF1, IRF1, ITGA10, ITGA2B, ITGB3, JAK2, JAK3, KDM6A, KIF23, KIT, KLF1
KMT2A, KRAS, LAT, LIX1L, LPIN2, MASTL, MPIG6B, MTR, MTRR, MYD88, MYH9, Mgu, NBN, NF1, NHP2, NOP10, NOTCH1, NPM1, NRAS, NT5C3A, NUDT1, PALB2, PDGFRA, PEX11B, PFKM, PHF6, PIAS3, PIEZO1, PIGA, PIGT, PKLR, POLR3GL, PRKG1, PTEN, PTPN11, PUS1, RAC2, RAD21, RAD51C, RBM8A, RHAG, RPL11, RPL13, RPL15, RPL18, RPL19, RPL26, RPL27, RPL31, RPL35A
RPL5, RPL9P8, RPS10, RPS14, RPS17, RPS19, RPS24, RPS26, RPS27, RPS28, RPS29, RPS7, RTEL1, RUNX1, SAMD9, SAMD9L, SBDS, SEC23B, SETBP1, SF3B1, SH3BP1, SLC11A2, SLC19A2, SLC25A38, SLC2A1, SLC34A1, SLX4, SMC1A, SMC3, SPTA1, SRP72, SRSF2, STAG2, TAFAZZIN, TET2, TINF2, TMPRSS6, TP53, TPI1, TSR2, TUBB1, TXNIP, U2AF1, UBE2T, USB1, USP18, VPS45, WIPF1, WRAP53, WT1
WWTR1, YARS2, ZRSR2